Relations of Homo sapiens MT-ATP6 in PathBank, through Pathway Commons
Pathway Commons derived these pairs by rule from the database's reactions. Any PMIDs belong to those reactions, and may not test the pair.

MT-ATP6 catalyses a step that follows the step catalysed by GALK1; GCK.
MT-ATP6 catalyses a step that precedes the step catalysed by ACLY; GALK1; GCK; MAT2A; MAT2B; QARS1.